SynGO synapse annotation of Magi2
GO-CAM causal activity model. Organism: Rattus norvegicus.
Rationale: Fig. 6 MAGI2 interacts with NMDA Literal "The anti-S-SCAM antibody coimmunoprecipitated NMDAR1, whereas the preimmune serum did not.This result indicates that S-SCAM interacts with NMDA receptors in vivo." Fig. 7 MAGI2 colocalyzed with PSD-95 Literal "To examine the distribution of S-SCAM in neurons, we double-stained primary cultured rat hippocampal neurons on day 14 in the combination of anti-S-SCAM antibody with either anti-NMDAR1 or anti-PSD- 95/SAP90 antibody. The staining pattern of S-SCAM was similar to that of PSD-95/SAP90, which was detected in the cell body as well as at the dendrites (Fig. 7A). S-SCAM showed distributions similar to those of NMDAR1 at dendrites (Fig.7B). Because SAPAP was distributed in a manner similar to that of PSD-95/SAP90 (Fig. 7C), S-SCAM was considered to be distributed in a manner similar to SAPAP. Fig. 8 Literal "We also determined the distribution of S-SCAM in the subcellular fractions of rat brain by the immunoblotting with the anti-S-SCAM antibody. The signals detected with the antibody were distributed in both the cytosolic synaptosomal (S2) and crude synaptosomal pellet (P2) fractions (Fig. 8).. Experimental description: Co-immunoprecipitation was done in rat brain Literal from Results "To determine whether S-SCAM interacts with NMDA receptors in the native environment in neurons, we performed the immunoprecipitation of S-SCAM from the detergent extract of the crude rat brain synaptosomes." Experiment of immunohistochemistry are made in rat. Literal from results "To examine the distribution of S-SCAM in neurons, we double-stained primary cultured rat hippocampal neurons"
Gene products: Magi2

Annotated activities:
1. activity of Magi2 [cell fractionation, cell-based assay, confocal microscopy, direct assay, immunodetection assay: PMID 9694864]
   occurs in: postsynaptic density (part of glutamatergic synapse (part of hippocampal formation)) [PMID 9694864]